ModE regulon
Serratia proteamaculans 568, RegPrecise 3

Biological process: Molybdopterin biosynthesis; Molybdenum homeostasis
Effector: Molybdate
Regulator family: ModE
Regulator locus tag: Spro_1296
Regulog: ModE - Enterobacteriales
Regulator type: Transcription factor
Regulation mode: repressor (activator)
Size: 18 genes in 5 operons
Method: comparative genomics reconstruction; positions are relative to the first gene's start codon

Regulated operons:
- moaA-moaB-moaC-moaD-moaE. Site: CGCTGTATACACAATTATATAGCG at -242 (score 6.6). Genes: moaA (Spro_1320): Molybdenum cofactor biosynthesis protein MoaA; moaB (Spro_1321): Molybdenum cofactor biosynthesis protein MoaB; moaC (Spro_1322): Molybdenum cofactor biosynthesis protein MoaC; moaD (Spro_1323): Molybdenum cofactor biosynthesis protein MoaD; moaE (Spro_1324): Molybdenum cofactor biosynthesis protein MoaE.
- ECA3096-ECA3095-ECA3094-ECA3093. Site: CGCTATATTATTTTGTATATAACG at -44 (score 6.5). Genes: ECA3096 (Spro_1372): putative ABC-transporter periplasmic-binding component; ECA3095 (Spro_1373): putative ABC transporter, permease protein; ECA3094 (Spro_1374): putative ABC transporter, ATP-binding protein; ECA3093 (Spro_1375): putative ABC-transporter, molybdenum-binding periplasmic protein.
- napF-napD-napA-napB-napC. Site: CGCTGTATAATCAACTAGATAGCG at -422 (score 6.1). Genes: napF (Spro_3488): ferredoxin-type protein, predicted role in electron transfer to periplasmic nitrate reductase (NapA); napD (Spro_3487): NapD family protein; napA (Spro_3486): nitrate reductase, periplasmic, large subunit; napB (Spro_3485): cytochrome c-type protein; napC (Spro_3484): nitrate reductase, cytochrome c-type, periplasmic.
- modA-modB-modC. Site: CGTTATATTATTTTTTATATAACG at -60 (score 6.7). Genes: modA (Spro_1303): Molybdenum ABC transporter, periplasmic molybdenum-binding protein ModA (TC 3.A.1.8.1); modB (Spro_1304): Molybdenum transport system permease protein ModB (TC 3.A.1.8.1); modC (Spro_1305): Molybdenum transport ATP-binding protein ModC (TC 3.A.1.8.1).
- yghW. Site: CGTTATATAATTATTTATATAGCG at -45 (score 6.8). Genes: yghW (Spro_3145): hypothetical protein.
